TNFRSF18: pathway-derived functional interactions
Reactome functional interaction network. Organism: Homo sapiens.

- TNFRSF18 is functionally linked, without direction, to [same complex, shared input] TNFSF18.